prostaglandin D3
Cavia porcellus, Comparative Toxicogenomics Database, MeSH C027005

Interactions in context:
- prostaglandin D3 binds to and results in increased activity of AHR protein (PMID 11673847)
